2,3-dimethoxy-5-methyl-6-decyl-1,4-benzoquinone
Rattus norvegicus, Comparative Toxicogenomics Database, MeSH C060262

Interactions in context:
- 2,3-dimethoxy-5-methyl-6-decyl-1,4-benzoquinone inhibits the reaction [Diclofenac results in increased activity of CASP3 protein] (PMID 14599462)
- DHODH protein results in increased metabolism of 2,3-dimethoxy-5-methyl-6-decyl-1,4-benzoquinone (PMID 9802339)
- teriflunomide inhibits the reaction [DHODH protein results in increased metabolism of 2,3-dimethoxy-5-methyl-6-decyl-1,4-benzoquinone] (PMID 9802339)
